MIBiG BGC0002953: 11'-O-desmethyl fendlerol

Organism: Annulohypoxylon moriforme CBS 123579 (NCBI taxon 326622)
Biosynthetic class: PKS, Type I; terpene, Sesquiterpene
Locus: MU403194.1, positions 30842-62160. Evidence linking the locus to the compound: Heterologous expression [doi:10.1039/D3SC06001B]
Annotation: completeness complete, quality high, entry pending.

Metabolite is not explicitly named (just by number, **1**, or generically as drimane-phthalide hybrid), but publication mentions that "Compound 1 is the 11′-O-desmethyl analogue of fendlerols A and B"; BGC is shown in table S2; metabolite **1** unstable, but treated with NaBH_4, it was possible to characterize it; mfmG (GMC-oxidoreductase) and mfmJ (SCD) not necessary to yield **1**

Compounds
- 11'-O-desmethyl fendlerol: also called drimane-phthalide hybrid; class Atypical terpenoid; SMILES [H][C@@]12CC[C@@](C)(O)[C@H](COC3=C(C)C(OC)=C4C(C(O)OC4=O)C3CO)C1[C@H](C)CCC2(C)C; structure evidence: NMR [doi:10.1039/d3sc06001b]

Genes, in cluster order
- mfmA (F4805DRAFT_29954, KAI1452412.1): cytochrome P450 monooxygenase. predicted role: biosynthetic, additional; domains p450
- mfmB (F4805DRAFT_472411, KAI1452413.1): non-reducing polyketide synthase. predicted role: biosynthetic; domain order SAT - PKS_KS(Iterative-KS) - PKS_AT - PKS_DH - PP-binding - cMT
- mfmC (F4805DRAFT_462786, KAI1452414.1): metallo-hydrolase
- mfmD (F4805DRAFT_30118, KAI1452415.1): DMATS-type prenyltransferase. predicted role: biosynthetic; domains dmat
- mfmE (F4805DRAFT_462788, KAI1452416.1): o-methyltransferase. predicted role: biosynthetic, additional
- mfmF (F4805DRAFT_472414, KAI1452417.1): cytochrome P450 monooxygenase. predicted role: biosynthetic, additional; domains p450
- mfmG (F4805DRAFT_30153, KAI1452418.1): glucose-methanol-choline family oxidoreductase
- mfmH (F4805DRAFT_30178, KAI1452419.1): Pyr4-family terpene cyclase
- mfmI (F4805DRAFT_30156, KAI1452420.1): transcription factor
- mfmJ (F4805DRAFT_30196, KAI1452421.1): short-chain dehydrogenase/reductase. predicted role: biosynthetic, additional
- mfmK (F4805DRAFT_30213, KAI1452422.1): transcription factor

References: doi:10.1039/D3SC06001B, doi:10.1039/d3sc06001b